S-adenosyl-L-methionine biosynthesis in Nitratidesulfovibrio vulgaris (strain DSM 19637 / Miyazaki F) (Desulfovibrio vulgaris)

Class: Amino-acid biosynthesis

Sub-pathway: S-adenosyl-L-methionine from L-methionine
Step 1 of 1: S-adenosylmethionine synthase, gene metK (DvMF_2941), UniProt B8DSC3, EC 2.5.1.6
  L-methionine + ATP + H2O = S-adenosyl-L-methionine + phosphate + diphosphate [RHEA:21080]
  Cofactors: Mg(2+), K(+)
  Location: Cytoplasm
  Evidence for the pathway: by sequence model
